Major pathways of cellular cholesterol efflux and the dual role of SR-B1 in HDL flux
Targeting Pathways Implicated in Cholesterol Metabolism for Novel Cancer Therapy. Yi Zhou, et al. Cancers (Basel). 2026 Feb;18(3). PMC12896992, F2

Major pathways of cellular cholesterol efflux and the dual role of SR-B1 in HDL flux. Cellular cholesterol efflux to high-density lipoprotein occurs via aqueous diffusion, ATP-binding cassette transporter A1-mediated export to lipid-poor apolipoprotein A-I to generate nascent (pre-β) high-density lipoprotein, ATP-binding cassette transporter G1-mediated export to mature high-density lipoprotein, and scavenger receptor class B type 1-facilitated diffusion. Notably, scavenger receptor class B type 1 is context-dependent and can mediate bidirectional cholesterol movement, promoting cholesterol efflux from peripheral cells to high-density lipoprotein while also enabling selective uptake of high-density lipoprotein-derived cholesteryl esters in the liver and steroidogenic tissues, thereby supporting reverse cholesterol transport and hepatic clearance. Abbreviations: ABCA1, ATP-binding cassette transporter A1; ABCG1, ATP-binding cassette subfamily G1; HDL, high-density lipoprotein; LDL, low-density lipoprotein; SR-B1, scavenger receptor class B member 1

Automatic matches of the figure's words to Homo sapiens gene names (unchecked): SCARB1, ABCA1, HSD11B1, ALB, APOA1, APOA2, APOE, CLU, ADRA1D, PARTICL, LDLR, ACAT1, CES1, SOAT1
